putrescine degradation IV

Organism: Arabidopsis thaliana
Source: AraCyc 15.0

Steps:
1. oxygen + H2O + putrescine => ammonium + hydrogen peroxide + 4-aminobutanal (EC 1.4.3.10; PUTRESCINE-OXIDASE-RXN)
   enzyme: putrescine oxidase, encoded by ATAO1 (AT4G14940.1); inhibited by semicarbazide (irreversible); evidence: experimental, PMID 9681017
2. 4-aminobutanal <=> 1-pyrroline + H2O (EC 2.6.1.82; RXN-6423; spontaneous)
3. 4-aminobutanal + NAD+ + H2O => 4-aminobutanoate + NADH + 2 H+ (EC 1.2.1.19; AMINOBUTDEHYDROG-RXN)
   enzyme: 4-aminobutyraldehyde dehydrogenase, encoded by ALDH10A9 (AT3G48170.1); Km 4-aminobutanal 6810 µM; located in peroxisome; evidence: experimental, PMID 21053011. Note: The Vmax achieved with this substrate is 3.1 x 10^-3 mM min^-1, and the Vmax / Km is 4.5 x 10^-4 min^-1 [PMID 21053011].
   enzyme: aminobutyraldehyde dehydrogenase, encoded by AT1G74920.1; evidence: computational
   follows step 1

Genes (3): AO1, ALDH10A9, ALDH10A8

Identifier: PWY-2
Pathway class: Putrescine Degradation
Evidence: experimental
References: PMID 9681017

Summary:
General Backround

Polyamines (the most common of which are putrescine, spermidine and spermine), a group of positively charged small molecules present in virtually in all living organisms, have been implicated in many biological processes, including binding to nucleic acids, stabilizing membranes, and stimulating several enzymes [PMID 3157043, 4873311, 1409623, 2185470]. Although polyamines are clearly necessary for optimal cell growth, a surplus of polyamines can cause inhibition of growth and protein synthesis [PMID 8223591], and thus a balance is desired between the production and breakdown of polyamines

About This Pathway

The unique feature of this pathway is the enzyme catalyzing the first step, a H2O2-generating copper-containing amine oxidase that acts upon putrescine.
